VPS4B: pathway-derived functional interactions
Reactome functional interaction network. Organism: Homo sapiens.

VPS4B acts on [activation, catalysis] RPS27A, UBA52, UBB, UBC.
VPS4B acts on [activation] PPIA.
VPS4B acts on [catalysis, same complex, shared input] CHMP2A, CHMP2B, CHMP3, CHMP4A, CHMP4B, CHMP4C, CHMP6, CHMP7.
VPS4B inhibits (-) [inhibition] HGS.
VPS4B inhibits (-) and is acted on by [activation, inhibition] ITCH.
VPS4B is functionally linked, without direction, to [same complex, shared input] MVB12A, MVB12B, NEDD4L, PDCD6IP, TSG101, UBAP1, VPS28, VPS37A, VPS37B, VPS37C, VPS37D.
VPS4B is functionally linked, without direction, to [same complex] CHMP5, VPS4A, VTA1.